acetaldehyde (Homo sapiens): relations recorded in HumanCyc
Pathway Commons derived these pairs by rule from the database's reactions. Any PMIDs belong to those reactions, and may not test the pair.

acetaldehyde is produced from 2-oxoglutarate(2-) [PMID 12486230].
acetaldehyde is used to produce hydrogen peroxide.